Relations of Homo sapiens MYPN in Comparative Toxicogenomics Database, through Pathway Commons
Gene-to-gene relations here were derived automatically, often by joining two papers through a shared chemical. They need not mean that one gene acts on the other.

MYPN has its expression controlled by INS [PMID 28628672]; LINC01629 [PMID 33656867].
MYPN is affected by (-)-epigallocatechin 3-gallate [PMID 22079256]; 3-isobutyl-1-methyl-7H-xanthine [PMID 28628672]; 4,4'-sulfonyldiphenol [PMID 28628672]; 8-Br-cAMP [PMID 22079614]; Dasatinib [PMID 20579391]; Delta(9)-tetrahydrocannabinol [PMID 29691375]; N(alpha)-methyl-L-tryptophan [PMID 31054353]; aristolochic acid A [PMID 33212167]; bisphenol A [PMID 25181051, 28628672, 29275510, 31601247, 32145629]; bisphenol F [PMID 28628672]; cisplatin [PMID 27392435]; coumarin [PMID 35688186]; dexamethasone [PMID 28628672]; doxorubicin [PMID 29803840, 32289291]; indometacin [PMID 28628672]; nickel sulfate [PMID 22714537]; potassium chromate [PMID 22079256]; propanal [PMID 26079696]; silicon dioxide [PMID 25895662]; sodium arsenite [PMID 22714537, 34032870, 37682722]; sulforaphane [PMID 31838189]; sunitinib [PMID 31533062]; triclosan [PMID 30510588]; valproic acid [PMID 29154799].